p-Methoxy-N-methylphenethylamine
Homo sapiens, Comparative Toxicogenomics Database, MeSH D003189

P-Methoxy-N-methylphenethylamine results in increased secretion of protein:
- CCL2, CXCL8, TNF, TPSB2 (PMID 34826398)
- HEXA (PMID 36350155)
- HEXB (PMID 34774977)

P-Methoxy-N-methylphenethylamine results in decreased activity of protein:
- KNG1 (PMID 1371395)

Interactions in context:
- Apigenin inhibits the reaction [p-Methoxy-N-methylphenethylamine results in increased secretion of HEXA protein] (PMID 36350155)
- MRGPRX2 protein affects the susceptibility to p-Methoxy-N-methylphenethylamine (PMID 32871113)

Effects on cell and tissue processes:
- p-Methoxy-N-methylphenethylamine results in increased calcium ion import, in Mast Cells, Cell Line (PMID 32061592)
- p-Methoxy-N-methylphenethylamine affects cellular calcium ion homeostasis, in Mast Cells, Cell Line, Intracellular Space (PMID 32871113)
- p-Methoxy-N-methylphenethylamine affects histamine secretion, in Mast Cells, Cell Line (PMID 34826398)
- p-Methoxy-N-methylphenethylamine results in increased histamine secretion, in Mast Cells, Cell Line (PMID 34774977)
- p-Methoxy-N-methylphenethylamine results in increased histamine secretion mediated by immunoglobulin, in Basophils (PMID 1707400)
- p-Methoxy-N-methylphenethylamine results in increased histamine secretion mediated by immunoglobulin, in Skin (PMID 1707400)
- p-Methoxy-N-methylphenethylamine results in increased histamine secretion mediated by immunoglobulin, in Lung (PMID 1707400)
- p-Methoxy-N-methylphenethylamine results in increased mast cell degranulation, in Mast Cells, Cell Line (PMID 32871113)
- 4'-O-glucosyl-5-O-methylvisamminol inhibits the reaction [[p-Methoxy-N-methylphenethylamine results in increased positive regulation of histamine secretion by mast cell] which results in increased secretion of Histamine], in Mast Cells, Cells, Cultured (PMID 31050150)
- Apigenin inhibits the reaction [p-Methoxy-N-methylphenethylamine results in increased positive regulation of histamine secretion by mast cell], in Mast Cells, Cell Line, Tumor (PMID 36350155)
- cimifugin inhibits the reaction [[p-Methoxy-N-methylphenethylamine results in increased positive regulation of histamine secretion by mast cell] which results in increased secretion of Histamine], in Mast Cells, Cells, Cultured (PMID 31050150)
- p-Methoxy-N-methylphenethylamine results in increased positive regulation of histamine secretion by mast cell, in Mast Cells, Cell Line, Tumor (PMID 36350155)
- [p-Methoxy-N-methylphenethylamine results in increased positive regulation of histamine secretion by mast cell] which results in increased secretion of Histamine, in Mast Cells, Cells, Cultured (PMID 31050150)
- prim-O-glucosylcimifugin inhibits the reaction [[p-Methoxy-N-methylphenethylamine results in increased positive regulation of histamine secretion by mast cell] which results in increased secretion of Histamine], in Mast Cells, Cells, Cultured (PMID 31050150)
- p-Methoxy-N-methylphenethylamine affects serotonin secretion, in Mast Cells, Cell Line (PMID 34826398)
